Curated chemical-gene interactions, Comparative Toxicogenomics Database
Organism: Danio rerio

The compound results in increased expression of protein:
- cyp1a (PMID 29094189)

Effects on cell and tissue processes:
- [the compound affects larval behavior] which affects chemosensory behavior (PMID 29094189)
- the compound affects larval behavior (PMID 29094189)
- [the compound affects larval behavior] which affects optomotor response (PMID 29094189)

Compound: indeno(1,2,3-cd)pyrene (MeSH C041508)
